Peptide ligand-binding receptors (part 1 of 2)

Organism: Homo sapiens
Source: Reactome R-HSA-375276

These receptors, a subset of the Class A/1 (Rhodopsin-like) family, all bind peptide ligands which include the chemokines, opioids and somatostatins.
Evidence (PubMed): 12895595, 16918325, 10977869, 16612131, 17293890, 14576899, 14507421, 16847439, 17604107, 15734727, 12432945

Parent pathway: Class A/1 (Rhodopsin-like receptors)
Sub-pathways:
- Chemokine receptors bind chemokines
- Relaxin receptors
- Tachykinin receptors bind tachykinins
- Orexin and neuropeptides FF and QRFP bind to their respective receptors
- Formyl peptide receptors bind formyl peptides and many other ligands
- Vasopressin-like receptors

Steps, following the curated links (steps without a link are placed after those that make their inputs), 45 in all:

1. XK:KEL:Zn2+ cleaves EDN3
Inputs: EDN3(97-238)
Outputs: EDN3(118-238) + EDN3(97-117)
Compartment: extracellular region
Catalyst: XK:KEL:Zn2+ [plasma membrane], metalloendopeptidase activity (EC 3.4.24.-)
The Kell blood group glycoprotein (KEL) is a zinc endopeptidase with endothelin-3-converting enzyme activity which can preferentially cleave endothelin-3 (EDN3), an endothelium-derived vasoconstrictor peptide. EDN3 is cleaved at Trp21-Ile22 to form the bioactive peptide EDN3(97-117) (Lee et al. 1999). KEL forms a heterodimer with membrane transport protein XK (Russo et al. 1998).
Where:
  XK:KEL:Zn2+ = complex of XK, KEL, Zn2+
Evidence (PubMed): 9593744, 10438732
Next: step 6, step 5

2. ARBs bind AGTR1
Inputs: ARBs [extracellular region] + AGTR1 [plasma membrane]
Outputs: ARBs:AGTR1 [plasma membrane]
The vasoconstricting actions of the peptide angiotensin II (AGT(34-41)) are mediated by type 1 angiotensin II receptors (AGTR1), which belongs to class A/1 G protein-coupled receptors (GPCRs). Angiotensin II receptor blockers (ARBs, also known as angiotensin II receptor antagonists, AT1 receptor antagonists or sartans) are a group of pharmaceuticals that modulate the renin–angiotensin system (RAS). ARBs block the activation of AGTR1 receptors, preventing the binding of angiotensin II. Blockage of AGTR1 receptors directly causes vasodilation, reduces secretion of vasopressin, and reduces production and secretion of aldosterone. These combined effects reduce blood pressure by reducing peripheral vascular resistance usually without a rise in heart rate (Israili 2000, Unger 2001). ARBs are primarily used for the treatment of hypertension where the patient is intolerant of ACE inhibitor therapy but also for diabetic nephropathy (kidney damage due to diabetes) and congestive heart failure. ARBs do not inhibit the breakdown of bradykinin or other kinins, and are thus rarely associated with the persistent dry cough or angioedema that limit ACE inhibitor therapy.
Losartan (Cozaar) was the first successful ARB drug, approved in the United States in 1995. It is primarily used to treat hypertension (Goldberg et al. 1995, Mallion & Goldberg 1996) but can also be used to treat diabetic kidney disease (Ruilope & Segura 2003) and congestive heart failure (Konstam et al. 2009). Irbesartan (Avapro) is indicated for the treatment of hypertension, to delay progression of diabetic nephropathy and for the reduction of renal disease progression in patients with type 2 diabetes (Gialama & Maniadakis 2013). Olmesartan medoxomil (Benicar) is an ester prodrug which is completely and rapidly hydrolyzed to the active acid form, olmesartan (RNH-6270) (Brunner 2002). Olmesartan is indicated for the treatment of hypertension, alone or in combination with other antihypertensive agents. The prodrug candesartan cilexetil is hydrolysed to the active form candesartan (Ishizuka et al. 2013). It is indicated for hypertension and congestive heart failure (Zheng et al. 2011).
Valsartan (Diovan) is mainly used for the treatment of hypertension (Black et al. 1997), congestive heart failure, and to increase survivability after a heart attack (Cohn et al. 2001). Eprosartan (Teveten) is used for the treatment of hypertension (Sega 1999) and is generally better tolerated than enalapril (an ACE inhibitor), especially among the elderly (Ruilope et al. 2001). Telmisartan (Micardis) is indicated in the treatment of essential hypertension and possesses a long duration of action (Littlejohn et al. 2000). Forasartan (compound SC-52458) is sparingly used in the treatment of hypertension because of its short duration of action and being less potent than losartan (Hagmann et al. 1997).
Where:
  ARBs = any of candesartan, eprosartan, irbesartan, losartan, olmesartan, telmisartan, valsartan, forasartan
  candesartan = candesartan [Guide to Pharmacology:587]
  eprosartan = eprosartan [Guide to Pharmacology:588]
  irbesartan = irbesartan [Guide to Pharmacology:589]
  losartan = losartan [Guide to Pharmacology:590]
  olmesartan = olmesartan [Guide to Pharmacology:591]
  telmisartan = telmisartan [Guide to Pharmacology:592]
  valsartan = valsartan [Guide to Pharmacology:3937]
  forasartan = forasartan [Guide to Pharmacology:6896]
  ARBs:AGTR1 = complex of ARBs, AGTR1
Evidence (PubMed): 21421652, 11759645, 10854085, 10451039, 8913546, 9156352, 11683476, 23946449, 11967728, 14749145, 24124375, 7717281, 11800061, 11021956, 9322828, 19922995

3. AGT(25-32) binds to AGTR1
Inputs: AGTR1 [plasma membrane] + AGT(25-32) [extracellular region]
Outputs: AGTR1:AGT(25-32) [plasma membrane]
Negative regulators: ARBs:AGTR1 [plasma membrane]
The cardiovascular and other actions of the vasoconstricting peptide angiotensin II are mediated by the type 1 and type 2 angiotensin II receptors (AT1 and AT2), which are seven transmembrane glycoproteins with 30% sequence similarity. AT1 receptors (Bergsma DJ et al, 1992) couple to G(q/11), and signal through phospholipases A, C, D, inositol phosphates, calcium channels, and a variety of serine/threonine and tyrosine kinases. The AT2 receptor (Tsuzuki S et al, 1994) is expressed mainly during fetal development. It is much less abundant in adult tissues and is up-regulated in pathological conditions. Its signaling pathways include serine and tyrosine phosphatases, phospholipase A2, nitric oxide, and cyclic guanosine monophosphate. The AT2 receptor counteracts several of the growth responses initiated by the AT1 and growth factor receptors.
Where:
  AGTR1:AGT(25-32) = complex of AGTR1, AGT(25-32)
Evidence (PubMed): 1567413
Follows, from another pathway: Angiotensin-converting Enzyme Hydrolyzes Angiotensin I to Yield Angiotensin II (in Metabolism of Angiotensinogen to Angiotensins); Secreted Angiotensin-converting Enzyme Hydrolyzes Angiotensin I to Yield Angiotensin II (in Metabolism of Angiotensinogen to Angiotensins)
Leads on, in another pathway, to: Liganded Gq-activating GPCRs bind inactive heterotrimeric Gq (in G alpha (q) signalling events); Liganded Gi-activating GPCRs bind inactive heterotrimeric G-protein Gi (in G alpha (i) signalling events)

4. ECE1 cleaves EDN1(53-90)
Inputs: EDN1(53-90)
Outputs: EDN1
Compartment: extracellular region
Catalyst: ECE1 [plasma membrane], metalloendopeptidase activity (EC 3.4.24.-)
Endothelin-converting enzyme 1 (ECE1) is a type II membrane-bound zinc metalloprotease. It cleaves the longer form of endothelin (EDN1(53-90), also known as Big ET-1, by an unusual selective hydrolysis of Trp21-Val22, producing EDN1. ECE1 exhibits maximal activity at pH 7.0. It comprises a short cytoplasmic N-terminal tail, a membrane-spanning region, and a large extracellular domain containing a zinc-binding motif essential for enzymatic activity (Schweizer et al. 1997, Valdenaire et al.1999, Jeng et al. 2002).
Evidence (PubMed): 9396733, 10462527, 8062389, 12056551, 26956245
Next: step 6, step 5

5. EDNRA,EDNRB bind EDNs
Inputs: EDNRA,EDNRB [plasma membrane] + EDNs [extracellular region]
Outputs: EDNRA,EDNRB:EDNs [plasma membrane]
Endothelins (EDNs) are 21-amino acid vasoconstricting peptides produced primarily in the endothelium that play a key role in vascular homeostasis. An imbalance and over-expression of EDNs can contribute to hypertension (high blood pressure). EDNs are implicated in vascular diseases of several organ systems, including the heart, general circulation and brain. There are 3 isoforms derived from the genes EDN1, EDN2 and EDN3 (Inoue et al. 1989).
EDNs bind to two receptors (Elshourbagy et al. 1993), EDNRA (Adachi et al. 1991) and EDNRB (Nakamuta et al. 1991). EDNRA is primarily located in the smooth muscle of blood vessels. EDN binding to EDNRA results in vasoconstriction and sodium retention, leading to increased blood pressure. EDNRB is primarily located on endothelial cells lining the internal walls of vasculature. EDN binding to EDNRB leads to the release of NO (nitric oxide), a powerful vasodilator.
Where:
  EDNRA,EDNRB = any of EDNRA, EDNRB
  EDNs = any of EDN1, EDN2, EDN3(97-117)
  EDNRA,EDNRB:EDNs = complex of EDNRA,EDNRB, EDNs
Evidence (PubMed): 1710450, 8440682, 2649896, 1719979

6. EDNRA binds EDNs
Inputs: EDNs [extracellular region] + EDNRA [plasma membrane]
Outputs: EDNRA:EDNs [plasma membrane]
Endothelins (EDNs) are 21-amino acid vasoconstricting peptides produced primarily in the endothelium that play a key role in vascular homeostasis. An imbalance and over-expression of EDNs can contribute to hypertension (high blood pressure). EDNs are implicated in vascular diseases of several organ systems, including the heart, general circulation and brain. There are 3 isoforms derived from the genes EDN1, EDN2 and EDN3 (Inoue et al. 1989).
EDNs bind to two receptors (Elshourbagy et al. 1993), EDNRA (Adachi et al. 1991) and EDNRB. EDNRA is primarily located in the smooth muscle of blood vessels. EDNs binding to EDNRA result in vasoconstriction and sodium retention, leading to increased blood pressure. EDNRB is primarily located on endothelial cells lining the internal walls of vasculature. Conversely, EDNs binding to EDNRB leads to vasodilation due to the release of NO (nitric oxide), a powerful vasodilator.
Where:
  EDNRA:EDNs = complex of EDNs, EDNRA
Evidence (PubMed): 8440682, 2649896, 1719979

7. GHSR is a receptor for ghrelin
Inputs: Acyl Ghrelin [extracellular region] + GHSR [plasma membrane]
Outputs: Acyl ghrelin:GHSR [plasma membrane]
Ghrelin is a 27 or 28 residue long peptide that is the ligand of Growth hormone secretagogue receptor type 1 (GHSR). O-octanoylation or O-decanoylation is essential for ghrelin activity. GHSR activation induces the release of growth hormone from the pituitary. It has an appetite-stimulating effect, induces adiposity and stimulates gastric acid secretion. Involved in growth regulation.
Where:
  Acyl Ghrelin = any of DecS-GHRL-1(24-50), DecS-GHRL-1(24-51), O-octanoyl-L-serine-GHRL-1(24-50), O-octanoyl-L-serine-GHRL-1(24-51)
  DecS-GHRL-1(24-50): with O-decanoyl-L-serine at 26
  DecS-GHRL-1(24-51): with O-decanoyl-L-serine at 26
  O-octanoyl-L-serine-GHRL-1(24-50): with O-octanoyl-L-serine at 26
  O-octanoyl-L-serine-GHRL-1(24-51): with O-octanoyl-L-serine at 26
  Acyl ghrelin:GHSR = complex of Acyl Ghrelin, GHSR
Evidence (PubMed): 11322507, 10604470, 11306336
Follows, from another pathway: Acyl Ghrelin and C-Ghrelin are secreted (in Synthesis, secretion, and deacylation of Ghrelin)
Leads on, in another pathway, to: Liganded Gq-activating GPCRs bind inactive heterotrimeric Gq (in G alpha (q) signalling events)

8. Somatostatin receptors bind somatostatin and cortistatin
Inputs: Somatostatin, cortistatin [extracellular region] + Somatostatin receptors [plasma membrane]
Outputs: Somatostatin receptor:somatostatin [plasma membrane]
Somatostatin (growth hormone inhibiting hormone, GHIH; somatotropin release-inhibiting factor, SRIF) (Shen LP et al, 1992) is a peptide hormone that regulates the endocrine system and affects neurotransmission and cell proliferation via interaction with somatostatin receptors 1-5 (Hoyer D et al, 1995). Somatostatin has two active forms produced by alternative cleavage of the single preproprotein and named according to the number of amino acids in the chain; Somatostatin-28 and somatostatin-14. The 5 receptors known to date all couple with pertussis toxin-sensitive G proteins to inhibit adenylate cyclase after ligand binding. They were classified according to the dates they were discovered; SSTR1 and 2 (Yamada Y et al, Jan. 1992), SSTR3 (Yamada Y et al, Dec. 1992) and SSTR4 and SSTR5 (Yamada Y et al, Sep. 1993).
Where:
  Somatostatin, cortistatin = any of Somatostatin, CORT(89-105)
  Somatostatin = any of SST(103-116), SST(89-116)
  Somatostatin receptors = any of SSTR1, SSTR2, SSTR3, SSTR4, SSTR5
  Somatostatin receptor:somatostatin = complex of Somatostatin, cortistatin, Somatostatin receptors
Evidence (PubMed): 7792934, 8373420, 6126875, 1337145, 1346068
Leads on, in another pathway, to: Liganded Gi-activating GPCRs bind inactive heterotrimeric G-protein Gi (in G alpha (i) signalling events)

9. Melanocortin receptors bind melanocortins
Inputs: Melanocortin receptors [plasma membrane] + Melanocyte stimulating hormone [extracellular region]
Outputs: MSH:Melanocortin receptors [plasma membrane]
Melanocortins are a group of pituitary peptide hormones that include corticotropin (ACTH) and the alpha, beta and gamma melanocyte-stimulating hormones (MSH) derived from the prohormone proopiomelanocortin (Takahashi H et al, 1981). Melanocortins can act through multiple melanocortin receptors (MC1R-MC5R) (Mountjoy KG et al, 1992). The majority of melanocortin receptors (MC1R, MC3R, MC4R and MC5R) are semi-selective in their ability to bind multiple melanocortins (MSH and ACTH). MSH regulates pigmentation.
Where:
  Melanocortin receptors = any of MC1R, MC3R(1-323), MC4R, MC5R
  Melanocyte stimulating hormone = any of POMC(138-150), POMC(217-234), POMC(77-87)
  MSH:Melanocortin receptors = complex of Melanocortin receptors, Melanocyte stimulating hormone
Evidence (PubMed): 6274691, 1325670

10. GPR37 binds prosaptide
Inputs: GPR37 [plasma membrane] + PSAP fragments [extracellular region]
Outputs: GPR37:PSAP fragments [plasma membrane]
GPR37 and GPR37L1 are almost exclusively expressed in the nervous system. They bind and are activated by the secreted neuroprotective and glioprotective factor prosaposin and a fragment of this named prosaptide. Signaling involves G-alpha-i/o.
Where:
  PSAP fragments = any of PSAP(326-340), PSAP(?-?)
  GPR37:PSAP fragments = complex of GPR37, PSAP fragments
Evidence (PubMed): 23690594
Leads on, in another pathway, to: Liganded Gi-activating GPCRs bind inactive heterotrimeric G-protein Gi (in G alpha (i) signalling events)

11. Prolactin-releasing hormone receptor binds PRH
Inputs: PRLH peptides [extracellular region] + PRLHR [plasma membrane]
Outputs: PrRP:GRP10 [plasma membrane]
The prolactin-releasing peptide receptor (PrRP; GRP10) (Marchese A et al, 1995) is expressed in the pituitary gland (Fujii R et al, 1999) and binds prolactin-releasing peptide (PrRP) (Hinuma S et al, 1998). PrRP is implicated in lactation, regulation of food intake and pain-signal processing. Human PrRP-20 failed to alter basal or forskolin-stimulated levels of intracellular cyclic AMP in HEK293-GPR10 cells, suggesting that GPR10 does not couple via either Gs or Gi (Langmead et al. 2000).
Where:
  PRLH peptides = any of PRLH(34-53), PRLH(23-53)
  PrRP:GRP10 = complex of PRLH peptides, PRLHR
Evidence (PubMed): 10498338, 9607765, 11030716, 8666380

12. Bombesin-like receptors bind bombesin homologues
Inputs: Bombesin-like peptide [extracellular region] + Bombesin-like receptor [plasma membrane]
Outputs: Bombesin-like receptor:bombesin-like peptide [plasma membrane]
Bombesin-like receptors are widely distributed in the CNS as well as in the GI tract where they modulate smooth-muscle contraction, exocrine and endocrine processes, metabolism, and behaviour through the binding of bombesin-like peptides. They include gastrin-releasing peptide receptor (GRP-R), neuromedin B receptor (NMB-R) (Corjay MH et al, 1991) and bombesin-like receptor-3 (BRS-3) (Fathi Z et al, 1993). BRS-3 binds bombesin peptides with low affinity and is often classed as an orphan receptor. There are two homologues of bombesin-like peptides; Gastrin-releasing peptide (GRP) (Sausville EA et al, 1986) and Neuromedin-B (NMB) (Krane IM et al, 1988). GRP regulates gastric acid secretion and motor function and is a negative feedback operator regulating fear. NMB is involved in the regulation of many functions such as cell growth, body temperature and blood pressure and glucose levels.
Where:
  Bombesin-like peptide = any of GRP(24-50), NMB(47-56)
  Bombesin-like receptor = any of GRPR, NMBR, BRS3
  Bombesin-like receptor:bombesin-like peptide = complex of Bombesin-like peptide, Bombesin-like receptor
Evidence (PubMed): 1655761, 2458345, 8383682, 3003116
Leads on, in another pathway, to: Liganded Gq-activating GPCRs bind inactive heterotrimeric Gq (in G alpha (q) signalling events)

13. Galanin receptors can bind galanin
Inputs: GALR1-3 [plasma membrane] + GAL [extracellular region]
Outputs: GALR1-3:GAL [plasma membrane]
Galanin is a 30-amino acid inhibitory neuropeptide encoded by the GAL gene (Schmidt WE et al, 1991; Bersani M et al, 1991). It is involved in a number of physiological processes such as regulation of food intake, metabolism and reproduction and regulation of neurotransmitter and hormone release. These actions are mediated via the galanin receptor which binds galanin. Three receptor subtypes exist; GALR1 (Habert-Ortoli E et al, 1994), GALR2 (Fathi Z et al, 1998; Kolakowski LF et al, 1998) and GALR3 (Smith KE et al, 1998; Kolakowski LF et al, 1998). These receptors are found throughtout the PNS, CNS and the endocrine system.
Where:
  GALR1-3 = any of GALR1, GALR2, GALR3
  GALR1-3:GAL = complex of GALR1-3, GAL
Evidence (PubMed): 9685625, 1722333, 7524088, 9722565, 1710578, 9832121

14. ACTH binds MC2R
Inputs: POMC(138-176) [extracellular region] + MC2R [plasma membrane]
Outputs: POMC(138-176):MC2R [plasma membrane]
MC2R (aka ACTH receptor) selectively binds POMC(138-176) (ACTH, corticotropin) (Gantz et al. 1993, Lee et al. 1961, Mountjoy et al. 1992). ACTH regulates adrenal cortical function via the G protein alpha-s subunit.
Where:
  POMC(138-176):MC2R = complex of POMC(138-176), MC2R
Evidence (PubMed): 8463333, 1325670, 14463577

15. Urotensin-2 receptor binds urotensin-2 and 2B
Inputs: UTS2R [plasma membrane] + UTS2,UTS2B [extracellular region]
Outputs: UTSR:UTS2,UTS2B [plasma membrane]
Urotensin-II (U2) is a vasoactive 'somatostatin-like' cyclic peptide originally isolated from fish spinal cords. It was found to activate GPR14 later renamed Urotensin II receptor (U2R).
U2 is the most potent known vasoconstrictor. A second ligand for U2R, urotensin-related peptide or Urotensin 2B, was identified as an extract from rat brains, and shown to activate rat and human U2R.
Where:
  UTS2,UTS2B = any of UTS2, UTS2B
  UTSR:UTS2,UTS2B = complex of UTS2R, UTS2,UTS2B
Evidence (PubMed): 10499587, 14550283
Leads on, in another pathway, to: Liganded Gq-activating GPCRs bind inactive heterotrimeric Gq (in G alpha (q) signalling events)

16. MLNR (GPR38) is a receptor for motilin
Inputs: MLNR [plasma membrane] + MLN(26-47) [extracellular region]
Outputs: MLNR:MLN(24-47) [plasma membrane]
Motilin is a 22-amino acid peptide hormone expressed throughout the gastrointestinal (GI) tract of humans and other species. It affects gastric motility by stimulating interdigestive antrum and duodenal contractions. The receptor protein is known as motilin receptor, derived from the gene MLNR (first identified as GPR38).
Where:
  MLNR:MLN(24-47) = complex of MLNR, MLN(26-47)
Evidence (PubMed): 9441746, 10381885
Leads on, in another pathway, to: Liganded Gq-activating GPCRs bind inactive heterotrimeric Gq (in G alpha (q) signalling events)

17. Prokineticin receptors bind prokineticin
Inputs: PROK1,PROK2 [extracellular region] + PROKR1,PROKR2 [plasma membrane]
Outputs: PROKR1,PROKR2:PROK1,PROK2 [plasma membrane]
Prokineticin receptors 1 and 2 are receptors for the bioactive peptides Prokineticin 1 and prokineticin 2 (PK1 and PK2). Both PKs have 10 conserved cysteines and about 40% amino acid identity with each other. PKs potently contract gastrointestinal smooth muscle.
Where:
  PROK1,PROK2 = any of PROK1, PROK2
  PROKR1,PROKR2 = any of PROKR1, PROKR2
  PROKR1,PROKR2:PROK1,PROK2 = complex of PROK1,PROK2, PROKR1,PROKR2
Evidence (PubMed): 12427552, 11259612, 12054613
Leads on, in another pathway, to: Liganded Gq-activating GPCRs bind inactive heterotrimeric Gq (in G alpha (q) signalling events)

18. Neuropeptide Y receptors can bind neuropeptide Y-related peptides
Inputs: NPY receptor ligands [extracellular region] + Neuropeptide Y receptors [plasma membrane]
Outputs: NPY peptides:NPY receptors [plasma membrane]
At least four neuropeptide Y receptor subtypes each with specific affinities to neuropeptide Y peptides, serve as regulators of mucosal function, gastrointestinal motility and secretion. Four receptors have been characterized to date; NPY1R (Larhammar D et al, 1992), NPY2R (Gerald C et al, 1995), NPY4R (Bard JA et al, 1995) and NPY5R (Parker EM and Xia L, 1999).
Neuropeptide Y peptides are also implicated as mediators in the pathogenesis of many gastrointestinal disorders, including malabsorption, short gut, inflammatory bowel diseases, and forms of pancreatitis. The three peptides are neuropeptide Y (NPY) (Minth CD et al, 1984), peptide YY (PYY) (Tatemoto K et al, 1988) and pancreatic peptide (PP) (Boel E et al, 1984).
Although each peptide can bind to any of the four receptors, they each have preferred receptors. NPY binds preferentially to NPY1R, PYY to NYP2R and PP to NYP4R.
Where:
  NPY receptor ligands = any of NPY, PPY(30-65), PYY(29-64)
  Neuropeptide Y receptors = any of NPY1R, NPY2R, PPYR1 (NPY4R), NPY5R
  NPY peptides:NPY receptors = complex of NPY receptor ligands, Neuropeptide Y receptors
Evidence (PubMed): 10461880, 7592911, 6373251, 7592910, 6589611, 1317848, 3202875

19. Neuropeptide S receptor binds neuropeptide S
Inputs: NPS [extracellular region] + NPSR1 [plasma membrane]
Outputs: NPSR1:NPS [plasma membrane]
Neuropeptide S receptor (NPSR) is also called G protein-coupled receptor for asthma susceptibility (GPRA) and GPR154. NPSR is activated by neuropeptide S (NPS), a bioactive peptide that modulates stress and arousal.
NPSR is thought to be Gs and Gq coupled (Gupte et al. 2004).
Where:
  NPSR1:NPS = complex of NPS, NPSR1
Evidence (PubMed): 15947423, 15941840, 17613937, 15312648, 14757815
Leads on, in another pathway, to: ADORA2B:Ade-Rib binds heterometric G-protein Gs (in ADORA2B mediated anti-inflammatory cytokines production); Liganded Gq-activating GPCRs bind inactive heterotrimeric Gq (in G alpha (q) signalling events); Liganded Gs-activating GPCRs bind inactive heterotrimeric Gs (in G alpha (s) signalling events)

20. Nociceptin receptor binds to nociceptin
Inputs: OPRL1 [plasma membrane] + PNOC(130-146) [extracellular region]
Outputs: Nociceptin receptor:Nociceptin [plasma membrane]
The orphan nociceptin (ORL1) receptor (Mollereau C et al, 1994) is most closely related to opioid receptors on structural (sequence) and functional grounds but is not a typical opioid receptor. It may play a role in instinctive behaviours and emotions. Its natural ligand is nociceptin (orphanin FQ) (Mollereau C et al, 1996), a 17 amino acid neuropeptide which acts as a potent anti-analgesic. Both receptor and ligand are widely expressed in the CNS.
Where:
  Nociceptin receptor:Nociceptin = complex of OPRL1, PNOC(130-146)
Evidence (PubMed): 9521323, 8710928, 8137918
Leads on, in another pathway, to: Liganded Gi-activating GPCRs bind inactive heterotrimeric G-protein Gi (in G alpha (i) signalling events)

21. AGT(25-32) binds to AGTR2
Inputs: AGTR2 [plasma membrane] + AGT(25-32) [extracellular region]
Outputs: AGTR2:AGT(25-32) [plasma membrane]
The cardiovascular and other actions of the vasoconstricting peptide angiotensin II are mediated by the type 1 and type 2 angiotensin II receptors (AT1 and AT2), which are seven transmembrane glycoproteins with 30% sequence similarity. AT1 receptors (Bergsma DJ et al, 1992) couple to G(q/11), and signal through phospholipases A, C, D, inositol phosphates, calcium channels, and a variety of serine/threonine and tyrosine kinases. The AT2 receptor (Tsuzuki S et al, 1994) is expressed mainly during fetal development. It is much less abundant in adult tissues and is up-regulated in pathological conditions. Its signaling pathways include serine and tyrosine phosphatases, phospholipase A2, nitric oxide, and cyclic guanosine monophosphate. The AT2 receptor counteracts several of the growth responses initiated by the AT1 and growth factor receptors.
Where:
  AGTR2:AGT(25-32) = complex of AGTR2, AGT(25-32)
Evidence (PubMed): 8185599
Follows, from another pathway: Angiotensin-converting Enzyme Hydrolyzes Angiotensin I to Yield Angiotensin II (in Metabolism of Angiotensinogen to Angiotensins); Secreted Angiotensin-converting Enzyme Hydrolyzes Angiotensin I to Yield Angiotensin II (in Metabolism of Angiotensinogen to Angiotensins)
Leads on, in another pathway, to: Liganded Gq-activating GPCRs bind inactive heterotrimeric Gq (in G alpha (q) signalling events); Liganded Gi-activating GPCRs bind inactive heterotrimeric G-protein Gi (in G alpha (i) signalling events)

22. NMUR2 binds neuromedin-S
Inputs: NMUR2 [plasma membrane] + NMS [extracellular region]
Outputs: NMUR2:NMS [plasma membrane]
Neuromedin-U receptor 2 binds the neuromedin-U and neuromedin-S. While neuromedin-U is an agonist at both the NMUR1 and NMUR2 subtypes, neuromedin-S is selective for NMUR2, and a more potent agonist for NMUR2 than neuromedin-U.
Where:
  NMUR2:NMS = complex of NMUR2, NMS
Evidence (PubMed): 10899166
Leads on, in another pathway, to: Liganded Gq-activating GPCRs bind inactive heterotrimeric Gq (in G alpha (q) signalling events); Liganded Gi-activating GPCRs bind inactive heterotrimeric G-protein Gi (in G alpha (i) signalling events)

23. C5AR2 binds anaphylatoxins and thier desArginated derivatives
Inputs: C5AR2 [plasma membrane] + C5AR2 ligands [extracellular region]
Outputs: C5AR2:C5AR2 ligands [plasma membrane]
C5AR2 (GPR77, C5L2) has been described as a receptor for the chemotactic and inflammatory peptides anaphylatoxin C5a, C4a and C3a and even their des-arginated derivatives. Highest binding affinity was for C3a-desArg, also called Acylation Stimulating Protein (ASP), produced from C3a following arginine removal by carboxypeptidases. Binding of C3a and its derivatives has been disputed (Johswich et al. 2006) leading to suggestions that this receptor may be a C5a scavenger. It is weakly coupled to G(i)-mediated signaling pathways and believed to function primarily as a decoy receptor though it can interact with beta arrestin (Van Lith et al. 2009).
Where:
  C5AR2 ligands = any of C5(678-751), C5(678-750), C3(672-748), ASP (C3)
  C5AR2:C5AR2 ligands = complex of C5AR2, C5AR2 ligands
Evidence (PubMed): 11773063, 19641221, 12540846, 17068344

24. Thyrotropin-releasing hormone receptor binds thyrotropin
Inputs: TRHR [plasma membrane] + TRH [extracellular region]
Outputs: TRH:TRHR [plasma membrane]
Thyrotropin-releasing hormone receptor (TRHR) binds the tripeptide thyrotropin releasing hormone (TRH or thyroliberin).
Where:
  TRH = any of TRH(227-229), TRH(186-188), TRH(152-154), TRH(135-137), TRH(114-116), TRH(84-86)
  TRH:TRHR = complex of TRHR, TRH
Evidence (PubMed): 8395824
Leads on, in another pathway, to: Liganded Gq-activating GPCRs bind inactive heterotrimeric Gq (in G alpha (q) signalling events)

25. DARC is a non-specific receptor for many chemokines
Inputs: FY (ACKR1) [plasma membrane] + IL8 (CXCL8) [extracellular region]
Outputs: DARC:IL8 [plasma membrane]
The Duffy blood group system consists of two antigens defining four phenotypes (Marsh WL, 1975). Duffy antigen/receptor for chemokines (DARC) (Chaudhuri A et al, 1993) carries the Duffy (Fy) blood group and acts as a widely expressed promiscuous chemokine receptor. The chemokine interleukin-8 is one example shown here.
Where:
  DARC:IL8 = complex of FY (ACKR1), IL8 (CXCL8)
Evidence (PubMed): 49254, 12956774, 8248172

26. C5a receptor binds C5a anaphylatoxin
Inputs: C5(678-751) [extracellular region] + C5AR1 [plasma membrane]
Outputs: C5AR1:C5a [plasma membrane]
C5a (Fernandez HN and Hugli TE, 1978) is a protein fragment released from complement component C5. C5a is a potent anaphylatoxin, causing the release of histamine from mast cells and also being an effective leukocyte attractant. The C5a receptor (complement component 5a receptor 1, C5AR1; Cluster of Differentiation 88, CD88) (Gerard NP and Gerard C, 1991) mediates the pro-inflammatory and chemotactic actions of C5a.
Where:
  C5AR1:C5a = complex of C5(678-751), C5AR1
Evidence (PubMed): 690134, 1847994
Follows, from another pathway: Activation of C5 (in Activation of C3 and C5)
Leads on, in another pathway, to: Liganded Gi-activating GPCRs bind inactive heterotrimeric G-protein Gi (in G alpha (i) signalling events)

27. G protein-coupled estrogen receptor 1 binds estrogen non-classically
Inputs: GPER1 [plasma membrane] + ESTG [extracellular region]
Outputs: GPER1:ESTG [plasma membrane]
G protein-coupled estrogen receptor 1 (GPER; CEPR; G-protein coupled receptor 30, GPR30) (Feng Y and Gregor P, 1997) has a ubiquitous tissue distribution. This orphan receptor is unrelated to nuclear estrogen receptors, but shows all the binding and signaling characteristics of a membrane estrogen receptor (mER). This suggests a role for GPCRs in nonclassical steroid hormone actions.
Where:
  ESTG = estrogen
  GPER1:ESTG = complex of GPER1, ESTG
Evidence (PubMed): 15539556, 9070864
Leads on, in another pathway, to: Liganded Gi-activating GPCRs bind inactive heterotrimeric G-protein Gi (in G alpha (i) signalling events)

28. Opioid receptors bind opioid peptides
Inputs: Opioid ligands [extracellular region] + Opioid receptors [plasma membrane]
Outputs: Opioid receptor:opioid ligand [plasma membrane]
There are three well-characterized families of opioid peptides produced by the body: endorphins, enkephalins and dynorphins. Endorphins are processed from the precursor proopiomelanocortin (POMC) (Takahashi H et al, 1981), which can also be processed to yield adrenocorticotropic hormone (ACTH) and alpha- and gamma-melanocyte stimulating hormone (MSH). Beta-endorphin (Dragon N et al, 1977) is a 31 amino acid peptide found in neurons of the hypothalamus and pituitary gland. It is released into the blood (from the pituitary gland) and into the spinal cord and brain from hypothalamic neurons during vigourous exercise, excitement and orgasm. Beta-endorphin binds with the highest affinity to the mu-opioid receptor but it also possesses some affinity towards the delta- and kappa-opioid receptors. Once bound, it acts as an analgesic in the body by dulling pain. It does this by breaking down bradykinins which are peptides which accumulate in response to injury. The mu-opioid receptor (MOR) (Wang JB et al, 1994) possesses high affinity for enkephalins and beta-endorphin but low affinity for dynorphins.
The enkephalins are endogenous ligands, or specifically endorphins, as they are internally derived and bind to the body's opioid receptors. There are two forms of enkephalin, one containing leucine ("leu"), while the other contains methionine ("met"). The met-enkephalin peptide sequence is coded by the POMC gene whereas leu-enkephalin is coded by both POMC and dynorphin genes. Enkephalins are pentapeptides involved in regulating pain and nociception in the body. Their action is mediated through the delta-opioid receptor (DOR) (Knapp RJ et al, 1994).
Dynorphins constitute a class of opioid peptides that arise from the precursor protein prodynorphin. When prodynorphin is cleaved during processing by proprotein convertase 2 (PC2), multiple active peptides are released, amongst which are dynorphin A, dynorphin B, big-dyn and alpha/beta-neoendorphin (Day R et al, 1998). Dynorphins primarily exert their effects through the kappa-opioid receptor (KOR), a G-protein coupled receptor (Simonin F et al, 1995). Two subtypes of KORs have been identified: K1 and K2. Although KOR is the primary receptor for all dynorphins (James IF et al, 1982), the peptides do have some affinity for MOR and DOR.
Where:
  Opioid ligands = any of POMC(237-267), POMC(237-241), Dynorphins, PENK(230-234), PENK(210-214), PENK(136-140), PENK(107-111), PENK(100-104)
  Dynorphins = any of PDYN(207-238), PDYN(207-223), PDYN(226-238), PDYN(175-184), PDYN(175-183)
  Opioid receptors = any of OPRD1, OPRM1, OPRK1
  Opioid receptor:opioid ligand = complex of Opioid ligands, Opioid receptors
Evidence (PubMed): 7057924, 6128656, 6274691, 7905839, 7624359, 8201839, 9422738, 6281660, 195688
Leads on, in another pathway, to: Liganded Gi-activating GPCRs bind inactive heterotrimeric G-protein Gi (in G alpha (i) signalling events)

29. Melanin-concentrating hormone receptors bind MCH
Inputs: MCHR1,MCHR2 [plasma membrane] + PMCH(147-165) [extracellular region]
Outputs: MCHR1,MCHR2:PMCH(147-165) [plasma membrane]
Two Melanin-concentrating hormone receptors have been characterized in humans. Many non-human species (rat, mouse, hamster, guinea pig and rabbit) do not have a functional MCHR2 receptor, or encode a nonfunctional MCHR2 pseudogene (Tan et al. 2002). The receptors bind melanin concentrating hormone, a cyclic peptide predominantly expressed in the hypothalamus that functions as a neurotransmitter controlling a range of functions. A major role of MCH is thought to be in the regulation of feeding: injection of MCH into rat brains stimulates feeding; expression of MCH is upregulated in the hypothalamus of obese and fasting mice; and mice lacking MCH are lean and eat less. MCH and alpha melanocyte-stimulating hormone (alpha-MSH) have antagonistic effects on a number of physiological functions. Alpha-MSH darkens pigmentation in fish and reduces feeding in mammals, whereas MCH increases feeding.
Where:
  MCHR1,MCHR2 = any of MCHR1, MCHR2
  MCHR1,MCHR2:PMCH(147-165) = complex of MCHR1,MCHR2, PMCH(147-165)
Evidence (PubMed): 10421368, 11562423, 12036292, 10421367
Leads on, in another pathway, to: Liganded Gi-activating GPCRs bind inactive heterotrimeric G-protein Gi (in G alpha (i) signalling events)

30. Proteinase-activated receptors can bind thrombin
Inputs: FIIa [extracellular region] + Proteinase-activated receptors [plasma membrane]
Outputs: Thrombin:Proteinase-activated receptors [plasma membrane]
Thrombin (Butkowski RJ et al, 1977) plays a vital role in blood homeostasis, inflammation and wound healing. Thrombin (which cleaves bonds after arginine and lysine) converts fibrinogen to fibrin and activates factors V, VII, VIII, XIII. Complexed with thrombomodulin it can also activate protein C. It performs these functions by binding to four proteinase-activated receptors (PAR1-4) (Kahn ML, et al, 1999; Bohm SK et al, 1996). These complexes couple to G proteins which stimulate phosphoinositide hydrolysis.
Where:
  FIIa = complex of 6 Ca2+, F2(364-622), F2(315-363)
  Proteinase-activated receptors = any of F2R(27-425), F2RL2(22-374), F2RL3(18-385), F2RL1(37-397)
  Thrombin:Proteinase-activated receptors = complex of FIIa, Proteinase-activated receptors
Evidence (PubMed): 10079109, 8615752, 873923

31. GPCR neuropeptide receptor binds neuropeptides B and W
Inputs: Neuropeptides B/W [extracellular region] + Neuropeptides B/W receptors [plasma membrane]
Outputs: Neuropeptides B/W receptor:neuropeptides B/W [plasma membrane]
The structurally related (70% identity) orphan G-protein-coupled receptors, neuropeptides B/W receptor 1 and 2 (GPR7 and GPR8 respectively) (O'Dowd BF et al, 1995), are wideley expressed in the central nervous system of humans. Natural ligands identified for these receptors are involved in the regulation of feeding. Neuropeptide B is cleaved into two chains; NPB23 (L7) and NPB29 (L7C). Neuropeptide W is also cleaved into two chains; NPW23 (L8) and NPW30 (L8C) (Tanaka H et al, 2003). Both these peptides can bind to either GPR7 or 8 to elicit their effects downstream.
Where:
  Neuropeptides B/W = any of NPB(25-48), NPB(25-53), NPW(33-55), NPW(33-62)
  Neuropeptides B/W receptors = any of NPBWR1, NPBWR2
  Neuropeptides B/W receptor:neuropeptides B/W = complex of Neuropeptides B/W, Neuropeptides B/W receptors
Evidence (PubMed): 7590751, 12719537
Leads on, in another pathway, to: Liganded Gi-activating GPCRs bind inactive heterotrimeric G-protein Gi (in G alpha (i) signalling events)

32. Cholecystokinin receptors bind cholecystokinin
Inputs: CCKAR,CCKBR [plasma membrane] + CCK [extracellular region]
Outputs: CCKAR,CCKBR:CCK [plasma membrane]
Cholecystokinin (CCK, previously called pancreozymin) (Takahashi Y et al,1985) is a peptide hormone of the gastrointestinal system responsible for stimulating the digestion of fat and protein. CCK is synthesized by I-cells in the small intestine and secreted in the duodenum, causing the release of digestive enzymes and bile from the pancreas and gall-bladder respectively. It also acts as a hunger suppressant. CCK receptors bind CCK. In humans, there are two receptor types, A (Ulrich CD et al, 1993) and B (Pisegna JR et al, 1992). The A type are primarily distributed in the GI tract whereas the B type are primarily in the CNS. In the CNS, type B receptors modulate anxiety, analgesia, arousal, and neuroleptic activity.These receptors mediates the action of CCK by association with G proteins that activate a phosphatidylinositol-calcium second messenger system.
Where:
  CCKAR,CCKBR = any of CCKAR, CCKBR
  CCKAR,CCKBR:CCK = complex of CCKAR,CCKBR, CCK
Evidence (PubMed): 8503909, 3856870, 1280419

33. AGT(25-31) binds MAS1
Inputs: MAS1 [plasma membrane] + AGT(25-31) [extracellular region]
Outputs: AGT(25-31):MAS1 [plasma membrane]
AGT(25-31) (Angiotensin-(1-7)), a heptapeptide proteolytic product of Angiotensinogen, binds MAS1 (inferred from mouse homologs in Santos et al. 2003). MAS1 is a G protein coupled receptor that has been described to signal via Galpha(i) (Burghi et al. 2019). MAS1 may also constitutively signal via Galpha(q)/(11) (Canals et al. 2006). Signaling by mouse Agt(29-35):Mas1 causes phosphorylation of NOS3 (eNOS) and production of nitric oxide that presumably results in vasodilation (Oliveira Sampaio et al. 2007, Montezano et al. 2025). AGT(25-31) and MAS1 are part of the counter-regulatory arm of the renin-angiotensin system and reduce hypertension and inflammation (reviewed in Santos et al. 2018, Bader et al. 2024, Proença et al. 2024).
Where:
  AGT(25-31):MAS1 = complex of MAS1, AGT(25-31)
Evidence (PubMed): 30853914, 16611642, 29351514, 39633565, 38577921, 12829792, 38362781, 17116756
Follows, from another pathway: Angiotensin-converting Enzyme Hydrolyzes Angiotensin I to Yield Angiotensin II (in Metabolism of Angiotensinogen to Angiotensins); ACE2(18-805):Zn2+ Hydrolyzes Angiotensin I to Yield Angiotensin-(1-9) (in Metabolism of Angiotensinogen to Angiotensins); ACE:Zn2+ hydrolyzes AGT(25-33) (Angiotensin-(1-9)) to AGT(25-31) (Angiotensin-(1-7)) (in Metabolism of Angiotensinogen to Angiotensins); ACE2(18-805):Zn2+ Hydrolyzes Angiotensin II to Yield Angiotensin-(1-7) (in Metabolism of Angiotensinogen to Angiotensins)

34. The Kiss receptor GPR54 binds kisspeptin
Inputs: KISS1R [plasma membrane] + KISS1(68-121) [extracellular region]
Outputs: Metastin:KISS1R [plasma membrane]
The KiSS1-derived peptide receptor, GPR54 is a galanin-like GPCR (Lee DK et al, 1999) that can bind kisspeptin-54 (metastin), a natural ligand of the receptor (Kotani M et al, 2001). The GPR54 gene appears to be essential for normal puberty and gonadotropin-released hormone physiology (Seminara SB et al, 2003). Metastin is encoded by the KiSS-1 metastasis suppressor gene, a 54-amino acid peptide that suppresses metastases of human melanomas and breast carcinomas without affecting tumorigenicity (Ohtaki T et al, 2001).
Where:
  Metastin:KISS1R = complex of KISS1R, KISS1(68-121)
Evidence (PubMed): 11457843, 14573733, 11385580, 10100623

35. Neuromedin-U receptors bind neuromedins U, S
Inputs: NMUR1,NMUR2 [plasma membrane] + NMU [extracellular region]
Outputs: NMUR1,NMUR2:NMU [plasma membrane]
The neuromedin-U receptors bind the neuropeptides neuromedin-U and neuromedin-S. Neuromedin U is an agonist at both the NMUR1 and NMUR2 subtypes, while neuromedin S is selective for NMUR2, and is a more potent agonist for NMUR2 than neuromedin-U.
Where:
  NMUR1,NMUR2 = any of NMUR1, NMUR2
  NMUR1,NMUR2:NMU = complex of NMUR1,NMUR2, NMU
Evidence (PubMed): 10899166
Leads on, in another pathway, to: Liganded Gq-activating GPCRs bind inactive heterotrimeric Gq (in G alpha (q) signalling events); Liganded Gi-activating GPCRs bind inactive heterotrimeric G-protein Gi (in G alpha (i) signalling events)

36. Alamandine binds MRGPRD (MrgD)
Inputs: Alamandine [extracellular region] + MRGPRD [plasma membrane]
Outputs: Alamandine:MRGD [plasma membrane]
Alamandine is a decarboxylated form of the heptapeptide AGT(25-31) (Angiotensin-(1-7), amino acid sequence Ala-Arg-Val-Tyr-Ile-His-Pro) that binds the G protein coupled receptor MRGPRD (MrgD) (Lautner et al.2013). The binding of Alamandine to MRGPRD causes cellular release of nitric oxide, a vasodilator (Lautner et al. 2013). Alamandine also interacts with a MAS1:MRGPRD heterodimer (Rukavina Mikusic et al. 2024). MRGPRD interacts with Galpha(i) (Suzuki et al. 2022) and Galpha(q) (Wang et al. 2024). Alamanidine and MRGPRD are components of the counter-regulatory system within the renin-angiotensin system (reviewed in Bader et al. 2024, Proença et al. 2024), however, their physiological roles are not well characterized.
Where:
  Alamandine:MRGD = complex of Alamandine, MRGPRD
Evidence (PubMed): 23446738, 38577921, 39128587, 38362781, 35840655, 39580805
Follows, from another pathway: ACE2:Zn2+ cleaves 1-Ala-AGT(25-32) to yield Alamandine (1-Ala-AGT(25-31) (in Metabolism of Angiotensinogen to Angiotensins); AGT(25-31) is decarboxylated to yield Alamandine (in Metabolism of Angiotensinogen to Angiotensins)

37. Bradykinin receptors B1 and B2 bind to bradykinin
Inputs: BDKRB1,BDKRB2 [plasma membrane] + KNG1(381-389) [extracellular region]
Outputs: Bradykinin receptor:Bradykinin [plasma membrane]
Bradykinin (Rocha e Silva M, et al, 1949) is a 9 amino-acid peptide belonging to the kinin group of proteins. It causes blood vessel dilation via the release of prostacyclin, nitric oxide and endothelial-derived hyperpolarizing factor, resulting in lower blood pressure. It is also involved in the pain mechanism. Bradykinin exerts its effects through two receptors, bradykinin receptor B1 and 2 (B1R and B2R respectively). B1R (Menke JG et al, 1994) is synthesized de novo following tissue injury and receptor binding leads to an increase in cytosolic calcium concentration, resulting in chronic and acute inflammatory responses. Unlike B1R, B2R (Hess JF et al, 1992) is ubiquitously and constitutively expressed in healthy tissues. It also increase cytosolic calcium concentration and stimulates the mitogen-activated protein kinase pathways.
Where:
  BDKRB1,BDKRB2 = any of BDKRB1, BDKRB2
  Bradykinin receptor:Bradykinin = complex of BDKRB1,BDKRB2, KNG1(381-389)
Evidence (PubMed): 8063797, 3366244, 18127230, 1314587
Leads on, in another pathway, to: Liganded Gq-activating GPCRs bind inactive heterotrimeric Gq (in G alpha (q) signalling events); Liganded Gi-activating GPCRs bind inactive heterotrimeric G-protein Gi (in G alpha (i) signalling events)

38. Apelin receptor binds to apelin
Inputs: Apelin peptides [extracellular region] + APLNR [plasma membrane]
Outputs: APLNR:Apelin peptides [plasma membrane]
Apelin (Tatemoto K et al, 1998) is an endogenous ligand for the apelin (APJ) receptor (O'Dowd BF et al, 1993) and is widely expressed in the human body including the heart and brain. Apelin is one of the most potent stimulators of cardiac contractility and mediates blood pressure and blood flow. Several active peptides can be produced by proteolytic processing of the peptide precursor (apelin-36, 31, 28 and 13). APJ is related to the angiotensin receptor (40-50% identity) and couples to G proteins that inhibit adenylate cyclase activity. It is an alternative coreceptor with CD4 for HIV-1 infection. Binding of apelin to its receptor inhibits HIV-1 entry in cells coexpressing CD4 and APJ.
Where:
  Apelin peptides = any of APLN(65-77), APLN(50-77), APLN(47-77), APLN(42-77)
  APLNR:Apelin peptides = complex of Apelin peptides, APLNR
Evidence (PubMed): 9792798, 8294032
Leads on, in another pathway, to: Liganded Gi-activating GPCRs bind inactive heterotrimeric G-protein Gi (in G alpha (i) signalling events)